(3R)-hydroxy-(13Z)-docosenoyl-CoA (cpd40711) in ModelSEED biochemistry

formula C43H72N7O18P3S, charge -4; SMILES CCCCCCCC/C=C\CCCCCCCCC[C@@H](O)CC(=O)SCCNC(=O)CCNC(=O)[C@H](O)C(C)(C)COP(=O)([O-])OP(=O)([O-])OC[C@H]1O[C@@H](n2cnc3c(N)ncnc32)[C@H](O)[C@@H]1OP(=O)([O-])[O-]; InChIKey FIPHCVZAQUEADL-OFJXWJRPSA-J

Synonyms: (3R,13Z)-3-hydroxydocos-13-enoyl-CoA; (3R,13Z)-3-hydroxydocosenoyl-coenzyme A(4-); (R)-3-OH-C22:1(omega-9)-CoA(4-); 3'-phosphonatoadenosine 5'-{3-[(3R)-3-hydroxy-4-({3-[(2-{[(3R,13Z)-3-hydroxydocos-13-enoyl]sulfanyl}ethyl)amino]-3-oxopropyl}amino)-2,2-dimethyl-4-oxobutyl] diphosphate}

MetaCyc CPD-22044; ChEBI 76389

Formed in:
- NADPH + H+ + (13Z)-3-oxodocosenoyl-CoA <=> NADP + (3R)-hydroxy-(13Z)-docosenoyl-CoA (rxn50954)
Consumed in:
- (3R)-hydroxy-(13Z)-docosenoyl-CoA <=> H2O + (2E,13Z)-docosadienoyl-CoA (rxn50955)